MNXR194021: reaction in the MetaNetX namespace

Reaction: PMF [side 1] + beta-D-Man-(1->2)-alpha-D-Man-(1->2)-alpha-D-Man-(1->2)-beta-D-Man-(1->3)-GlcNAc-PP-undecaprenol [side 2] = PMF [side 2] + beta-D-Man-(1->2)-alpha-D-Man-(1->2)-alpha-D-Man-(1->2)-beta-D-Man-(1->3)-GlcNAc-PP-undecaprenol [side 1]
Mass and charge balanced. Transport between compartments.
Compounds:
- PMF (MNXM01; mnx:PMF), H, charge 1, SMILES [H+]
- beta-D-Man-(1->2)-alpha-D-Man-(1->2)-alpha-D-Man-(1->2)-beta-D-Man-(1->3)-GlcNAc-PP-undecaprenol (MNXM1132504; metacycM:CPD-23761), C87H143NO32P2, charge -2, SMILES CC(=O)N[C@H]1[C@@H](OP(=O)([O-])OP(=O)([O-])OC/C=C(/C)CC/C=C(/C)CC/C=C(/C)CC/C=C(/C)CC/C=C(/C)CC/C=C(/C)CC/C=C(/C)CC/C=C(/C)CC/C=C(\C)CC/C=C(\C)CCC=C(C)C)O[C@H](CO)[C@@H](O)[C@@H]1O[C@@H]1O[C@H](CO)[C@@H](O)[C@H](O)[C@@H]1O[C@H]1O[C@H](CO)[C@@H](O)[C@H](O)[C@@H]1O[C@H]1O[C@H](CO)[C@@H](O)[C@H](O)[C@@H]1O[C@@H]1O[C@H](CO)[C@@H](O)[C@H](O)[C@@H]1O
EC numbers: 7.5.99.a

The same reaction in each source database:
- MetaCyc TRANS-RXN-441: beta-D-Man-(1->2)-alpha-D-Man-(1->2)-alpha-D-Man-(1->2)-beta-D-Man-(1->3)-GlcNAc-PP-undecaprenol [inside] + H+ [outside] => beta-D-Man-(1->2)-alpha-D-Man-(1->2)-alpha-D-Man-(1->2)-beta-D-Man-(1->3)-GlcNAc-PP-undecaprenol [outside] + H+ [inside]
